# T-box(Trp) regulon

Organism: Geobacillus kaustophilus HTA426
Source: RegPrecise 3
Regulator type: RNA regulatory element
Size: 1 genes in 1 operons
Method: comparative genomics reconstruction; positions are relative to the first gene's start codon

Regulated operons:
- trpS. Element: CAACCGAGCGATGAG... at -286 (score 125.3). Genes: trpS (GK0809): Tryptophanyl-tRNA synthetase (EC 6.1.1.2).

Biological process: Amino acid metabolism
Effector: Trp-tRNA
Regulator family: RF00230
Regulog: T-box(Trp) - Bacillales
